# POU2F1-SOX2 complex

Organism: Homo sapiens
Source: CORUM
Cell line: in vitro
Purification: x-ray crystallography; electrophoretic mobility shift assay
Reference: PMID 12923055

The authors analyzed the interaction of the two transcription factors Oct1 with Sox2 on the DNA enhancers of FGF4 (fibroblast growth factor 4) and UTF1 (undifferentiated transcription factor 1). The structural models revealed that the FGF4 and the UTF1 enhancers mediate the assembly of distinct POU/HMG-domain complexes, leading to different quaternary arrangements by swapping protein-protein interaction surfaces of Sox2.

Subunits (2):
- POU2F1 (POU class 2 homeobox 1): POU domain, class 2, transcription factor 1
- SOX2 (SRY-box transcription factor 2): Transcription factor SOX-2

Synonyms: OCT1-SOX2 DNA-protein complex
Functions: DNA binding; nucleus; regulation of DNA-templated transcription; embryo development ending in birth or egg hatching; regulation of RNA biosynthetic process
